Components of the metabolic transmission pathway within a Purkinje cell dendrite
Metabotropic Glutamate Receptor Activation in Cerebellar Purkinje Cells as Substrate for Adaptive Timing of the Classically Conditioned Eye-Blink Response. John C. Fiala, et al. J Neurosci. 1996 Jun 1;16(11):3760-3774. PMC6578825, F3

Components of the metabolic transmission pathway within a Purkinje cell dendrite. DAG, Diacylglycerol; G, guanine nucleotide-binding protein;glu, glutamate; mGluR1, metabotropic glutamate receptor subtype 1; PKC, protein kinase C; PLC, phospholipase C;PIP2, phosphatidylinositol 4,5-bisphosphate; IP3, inositol 1,4,5-trisphosphate.
